Organism: Homo sapiens

Regulation collected from pathway and interaction resources:
1. AR (Androgen receptor) regulates transcription of [this gene product] [HTRIdb; PMID 20610535]
2. FOS (Protein c-Fos) regulates transcription of [this gene product] [ENCODE-proximal, HOCOMOCO, PAZAR, ReMap, DoRothEA confidence B; PMID 20139302]
3. POU5F1 (POU domain, class 5, transcription factor 1) represses transcription of [this gene product] [Pavlidis2021; PMID 20080709]
4. hsa-miR-31 targets the mRNA of [this gene product] [miRTarBase; PMID 23233723, 34170070]
5. hsa-miR-31* targets the mRNA of [this gene product] [miRTarBase; PMID 34170070]
6. Binding partners, no direction known: TRIB1 [HINT, IntAct; PMID 25852190, 32707033, 33961781]

Intercellular roles and location: intracellular, receptor, transmembrane

Target: STK40
Identifier: Q8N2I9
Protein name: Serine/threonine-protein kinase 40